Mdga2, MAM domain containing glycosylphosphatidylinositol anchor 2 (Rattus norvegicus)

Lipid-related gene in the LIPID MAPS Proteome Database (LMP013370). Gene ID 314180. UniProt P60756.

Synonyms: Mamdc1;
Map Location: 6q24
GO process: pattern specification process (IEA); spinal cord motor neuron differentiation (IEP)
GO component: anchored component of membrane (IEA); plasma membrane (IEA)
Domains: Concanavalin A-like lectin/glucanase domain; Fibronectin type III; Immunoglobulin I-set; Immunoglobulin subtype; Immunoglobulin subtype 2; Immunoglobulin-like domain; Immunoglobulin-like fold; MAM domain